MNXR164583: reaction in the MetaNetX namespace

Reaction: an L-asparaginyl-[tRNAAsn] (MNXM163775) + phosphate (MNXM9) = NH4(+) (MNXM729302) + a 4-phosphooxy-L-aspartyl-[tRNAAsn] (MNXM743759)
Not balanced or not checked.
Compounds:
- an L-asparaginyl-[tRNAAsn] (MNXM163775; metacycM:Charged-ASN-tRNAs), C32H41N13O23P3*, charge -2, SMILES [*]OP(=O)([O-])OC[C@H]1O[C@@H](N2C=CC(N)=NC2=O)[C@H](O)[C@@H]1OP(=O)([O-])OC[C@H]1O[C@@H](N2C=CC(N)=NC2=O)[C@H](O)[C@@H]1OP(=O)([O-])OC[C@H]1O[C@@H](N2C=NC3=C(N)N=CN=C32)[C@H](OC(=O)[C@@H]([NH3+])CC(N)=O)[C@@H]1O
- phosphate (MNXM9; chebi:43474), HO4P, charge -2, SMILES [H]OP(=O)([O-])[O-]
- NH4(+) (MNXM729302; chebi:28938), H4N, charge 1, SMILES [H][N+]([H])([H])[H]
- a 4-phosphooxy-L-aspartyl-[tRNAAsn] (MNXM743759; metacycM:4-Phosphooxy-L-aspartyl-tRNAAsn), C32H39N12O27P4*, charge -4, SMILES [*]OP(=O)([O-])OC[C@H]1O[C@@H](N2C=CC(N)=NC2=O)[C@H](O)[C@@H]1OP(=O)([O-])OC[C@H]1O[C@@H](N2C=CC(N)=NC2=O)[C@H](O)[C@@H]1OP(=O)([O-])OC[C@H]1O[C@@H](N2C=NC3=C(N)N=CN=C32)[C@H](OC(=O)[C@@H]([NH3+])CC(=O)OP(=O)([O-])[O-])[C@@H]1O

The same reaction in each source database:
- MetaCyc RXN-20081: a 4-phosphooxy-L-aspartyl-[tRNAAsn] + ammonia => an L-asparaginyl-[tRNAAsn] + phosphate
